Curated chemical-gene interactions, Comparative Toxicogenomics Database
Organism: Homo sapiens

The compound analog binds to protein:
- SERPINA7, TTR (PMID 20804816)

Interactions in context:
- the compound inhibits the reaction [SLCO1B1 results in increased import of estradiol-17 beta-glucuronide] (PMID 20176623)
- SLCO1B1 results in increased import of the compound (PMID 20176623)
- the compound inhibits the reaction [SLCO1B3 results in increased import of estradiol-17 beta-glucuronide] (PMID 20176623)
- SLCO1B3 results in increased import of the compound (PMID 20176623)
- the compound inhibits the reaction [SLCO2B1 results in increased import of estrone sulfate] (PMID 20176623)
- SLCO2B1 results in increased import of the compound (PMID 20176623)

Compound: 2,2',4,4',5,6'-hexabromodiphenyl ether (MeSH C555859)
